mir-193a and MVP in colon cancer metastasis
Mus musculus pathway, WikiPathways WP3979
Classified as: altered cell cycle pathway; colon cancer; microRNA pathway; cancer pathway

Proposed model for the mechanism of colon cancer metastasis to the liver involves exporting miR-193a via exosomes sorted by major vault protein (MVP). 
In pre-metastatic cells miR-193a suppresses mouse colon cancer progression by directly targeting Caprin1, which is known to positively regulate the cell cycle and cell proliferation. Higher levels of miR-193a in tumor cells causes of cell cycle G1 arrest and cell proliferation repression  through reduction of Caprin1 expression. In metatstatic cells, increased levels of MVP leads to MVP-mediated selective sorting of tumor suppressor miRNA into exosomes, which promotes tumor progression.

How the pathway is wired (the order is not curated; it follows the arrows of the diagram):
1. Mvp -> (mir193a, Mvp)
2. (mir193a, Mvp) -> (mir193a, Mvp) (dashed line)
3. mir193a -> (mir193a, Mvp)
4. mir193a -| Caprin1 (inhibited by (mir193a, Mvp))
5. vesicle -> (mir193a, Mvp)
6. (mir193a, Mvp) -> Metastasis (dashed line)
7. Caprin1 -> (Myc, Ccnd1, Ccnd2) (dashed line)
8. (Myc, Ccnd1, Ccnd2) -> Cell cycle progression

Also drawn, without a connecting line: (mir193a, Mvp); Caprin1; G3bp1

Members (7): G3bp1, Mir193a, Caprin1, Mvp, Myc, Ccnd1, Ccnd2

Diagram labels: Exosomes; Multivesicular body; Metastasis; Tumor cell
References:
- Teng Y et al. (2017) MVP-mediated exosomal sorting of miR-193a promotes colon cancer progression. Nat Commun. PMID 28211508